Organism: Haloquadratum walsbyi (strain DSM 16790 / HBSQ001)

Sub-pathway: CO(2) and NH(3) from urea (urease route)
Step 1 of 1: Urease subunit gamma, gene ureA (HQ_3627A), UniProt Q18EB8, EC 3.5.1.5
  urea + 2 H2O + H(+) = hydrogencarbonate + 2 NH4(+) [RHEA:20557]
  Location: Cytoplasm
  Evidence for the pathway: by sequence model
Step 1 of 1: Urease subunit beta, gene ureB (HQ_3625A), UniProt Q18EC0, EC 3.5.1.5
  urea + 2 H2O + H(+) = hydrogencarbonate + 2 NH4(+) [RHEA:20557]
  Location: Cytoplasm
  Evidence for the pathway: by sequence model
Step 1 of 1: Urease subunit alpha, gene ureC (HQ_3626A), UniProt Q18EB9, EC 3.5.1.5
  urea + 2 H2O + H(+) = hydrogencarbonate + 2 NH4(+) [RHEA:20557]
  Cofactors: Ni cation
  Location: Cytoplasm
  Evidence for the pathway: by sequence model

Pathway: urea degradation (nitrogen metabolism) in Haloquadratum walsbyi (strain DSM 16790 / HBSQ001).
